Target: YIPF2
Organism: Homo sapiens
Identifier: Q9BWQ6
Protein name: Protein YIPF2

Regulation collected from pathway and interaction resources:
1. Binding partners, no direction known: RNF185 [HuRI, IntAct; PMID 25416956, 32296183]; RNF5 [HuRI, IntAct; PMID 25416956, 32296183]; YIPF6 [HPRD, HuRI, IntAct, SPIKE; PMID 16189514, 25416956, 32296183, 17145710]

Intercellular roles and location: intracellular, transmembrane